Organism: Rattus norvegicus
Source: PhosphoSitePlus regulatory sites

Modified sites with a known effect (1):
- S1653 phosphorylation: TLSDRGGsRQDAADT | function: activity, inhibited | note: VGCNL1 channel activity inhibited | PMID 31601786

Protein: Nalcn (sodium leak channel, non-selective)
Protein type: Channel, calcium; Membrane protein, integral; Membrane protein, multi-pass; Transporter, ion channel
UniProt: Q6Q760
